# Deleted entry
EC 3.4.13.14
Class: Hydrolases > Acting on peptide bonds (peptidases) > Dipeptidases

## Comment
- Deleted entry: gamma-glutamyldipeptidase

## History
- EC 3.4.13.14 created 1989, deleted 1992
